yieEF
Escherichia coli K-12 MG1655, RegulonDB 14.5

Location: 3893881-3895218, forward strand
Promoter sequences: the transcription start is the capital letter

Genes in order:
1. yieE (b3712): putative phosphopantetheinyl transferase
2. yieF (b3713): quinone reductase

Transcription units:
- yieE, yieF, from promoter yieEp (sigma24), start -52 from yieE, sequence aaagttgtaataagcttgtctgaatcgaacttttagccgctttagtctgtccatcattccAgtaaatgattactcttgtat. Weak evidence, PMID 21398637.
